NCLN
Organism: Homo sapiens
Identifier: Q969V3
Protein name: BOS complex subunit NCLN

Regulation collected from pathway and interaction resources:
Binding partners, no direction known: NOMO1 [HINT, HPRD, SPIKE; PMID 33961781, 35271311, 15257293, 16713569]

Intercellular roles and location: intracellular, plasma membrane transmembrane, transmembrane